Complex: rst cell adhesion complex
Organism: Drosophila melanogaster
Complex Portal accession: CPX-2974
Also called: Irregular chiasm C-roughest homodimer; ICCR complex
Assembly: Homodimer

Multi-purpose cell adhesion molecule (CAM) complex. Expressed in inter-ommatidial cells and is required for correct axonal pathway formation in the optic lobe and for programmed cell death in the developing retina. Expressed on myoblast founder cells and play a role in myoblast fusion during muscle development.

Gene Ontology: compound eye morphogenesis (GO:0001745); plasma membrane (GO:0005886); homophilic cell adhesion via plasma membrane adhesion molecules (GO:0007156); protein complex involved in cell adhesion (GO:0098636); regulation of myoblast fusion (GO:1901739); regulation of striated muscle tissue development (GO:0016202)

Components:
- rst (Irregular chiasm C-roughest protein, UniProt Q08180), 2 copies

PDB structures: 4of8
Evidence: physical interaction evidence used in manual assertion (ECO:0000353); intact:EBI-9211281
References: PMID 20599904, PMID 24485456, PMID 11684662